Reaction class: C8x-C8y:*-C1c:N5y+S2x-N5y+S2x
KEGG reaction class RC00027 (atom-type changes at the reaction centre, the different atoms and the matched atoms)

[Substrate-product pairs]
* Thiamin diphosphate / 2-(alpha-Hydroxyethyl)thiamine diphosphate
* Thiamin diphosphate / 3-Carboxy-1-hydroxypropyl-ThPP
* Thiamin diphosphate / alpha,beta-Dihydroxyethyl-TPP
* Thiamin diphosphate / 3-Methyl-1-hydroxybutyl-ThPP
* Thiamin diphosphate / 2-Methyl-1-hydroxypropyl-ThPP
* Thiamin diphosphate / 2-Methyl-1-hydroxybutyl-ThPP
* Thiamin diphosphate / 2-(alpha-Hydroxypropyl)thiamine diphosphate
* Thiamin diphosphate / 4-Carboxy-1-hydroxybutyryl-ThPP

[Reactions]
* Pyruvate + Thiamin diphosphate <=> 2-(alpha-Hydroxyethyl)thiamine diphosphate + CO2 (R00014)
* 2-Oxoglutarate + Thiamin diphosphate <=> 3-Carboxy-1-hydroxypropyl-ThPP + CO2 (R00621)
* Acetaldehyde + Thiamin diphosphate <=> 2-(alpha-Hydroxyethyl)thiamine diphosphate (R00755)
* 2-Acetolactate + Thiamin diphosphate <=> 2-(alpha-Hydroxyethyl)thiamine diphosphate + Pyruvate (R03050)
* 2-(alpha-Hydroxyethyl)thiamine diphosphate + Enzyme N6-(lipoyl)lysine <=> [Dihydrolipoyllysine-residue acetyltransferase] S-acetyldihydrolipoyllysine + Thiamin diphosphate (R03270)
* 3-Carboxy-1-hydroxypropyl-ThPP + Enzyme N6-(lipoyl)lysine <=> [Dihydrolipoyllysine-residue succinyltransferase] S-succinyldihydrolipoyllysine + Thiamin diphosphate (R03316)
* (S)-2-Acetolactate + Thiamin diphosphate <=> 2-(alpha-Hydroxyethyl)thiamine diphosphate + Pyruvate (R04672)
* 2-Oxobutanoate + 2-(alpha-Hydroxyethyl)thiamine diphosphate <=> (S)-2-Aceto-2-hydroxybutanoate + Thiamin diphosphate (R04673)
* D-Xylulose 5-phosphate + Thiamin diphosphate <=> alpha,beta-Dihydroxyethyl-TPP + D-Glyceraldehyde 3-phosphate (R06861)
* alpha,beta-Dihydroxyethyl-TPP + Formaldehyde <=> Thiamin diphosphate + Glycerone (R06862)
* Sedoheptulose 7-phosphate + Thiamin diphosphate <=> alpha,beta-Dihydroxyethyl-TPP + D-Ribose 5-phosphate (R06863)
* 3-Methyl-2-oxobutanoic acid + Thiamin diphosphate <=> 2-Methyl-1-hydroxypropyl-ThPP + CO2 (R07599)
* 2-Methyl-1-hydroxypropyl-ThPP + Enzyme N6-(lipoyl)lysine <=> [Dihydrolipoyllysine-residue (2-methylpropanoyl)transferase] S-(2-methylpropanoyl)dihydrolipoyllysine + Thiamin diphosphate (R07600)
* 4-Methyl-2-oxopentanoate + Thiamin diphosphate <=> 3-Methyl-1-hydroxybutyl-ThPP + CO2 (R07601)
* 3-Methyl-1-hydroxybutyl-ThPP + Enzyme N6-(lipoyl)lysine <=> [Dihydrolipoyllysine-residue (2-methylpropanoyl)transferase] S-(3-methylbutanoyl)dihydrolipoyllysine + Thiamin diphosphate (R07602)
* (S)-3-Methyl-2-oxopentanoic acid + Thiamin diphosphate <=> 2-Methyl-1-hydroxybutyl-ThPP + CO2 (R07603)
* 2-Methyl-1-hydroxybutyl-ThPP + Enzyme N6-(lipoyl)lysine <=> [Dihydrolipoyllysine-residue (2-methylpropanoyl)transferase] S-(2-methylbutanoyl)dihydrolipoyllysine + Thiamin diphosphate (R07604)
* 2-Oxobutanoate + Thiamin diphosphate <=> 2-(alpha-Hydroxypropyl)thiamine diphosphate + CO2 (R10996)
* 2-(alpha-Hydroxypropyl)thiamine diphosphate + Enzyme N6-(lipoyl)lysine <=> Enzyme N6-(S-propyldihydrolipoyl)lysine + Thiamin diphosphate (R10997)
* 2-Oxoadipate + Thiamin diphosphate <=> 4-Carboxy-1-hydroxybutyryl-ThPP + CO2 (R13166)
* 4-Carboxy-1-hydroxybutyryl-ThPP + Enzyme N6-(lipoyl)lysine <=> [Dihydrolipoyllysine-residue succinyltransferase] S-glutaryldihydrolipoyllysine + Thiamin diphosphate (R13167)

[Pathways]
* Glycolysis / Gluconeogenesis (rn00010)
* Citrate cycle (TCA cycle) (rn00020)
* Valine, leucine and isoleucine degradation (rn00280)
* Lysine degradation (rn00310)
* Pyruvate metabolism (rn00620)
* Propanoate metabolism (rn00640)
* Lipoic acid metabolism (rn00785)

[Orthologs]
* pyruvate dehydrogenase E1 component subunit alpha [EC:1.2.4.1] (K00161)
* pyruvate dehydrogenase E1 component subunit beta [EC:1.2.4.1] (K00162)
* pyruvate dehydrogenase E1 component [EC:1.2.4.1] (K00163)
* 2-oxoglutarate dehydrogenase E1 component [EC:1.2.4.2] (K00164)
* 2-oxoisovalerate dehydrogenase E1 component subunit alpha [EC:1.2.4.4] (K00166)
* 2-oxoisovalerate dehydrogenase E1 component subunit beta [EC:1.2.4.4] (K00167)
* pyruvate decarboxylase [EC:4.1.1.1] (K01568)
* multifunctional 2-oxoglutarate metabolism enzyme [EC:2.2.1.5 4.1.1.71 1.2.4.2 2.3.1.61] (K01616)
* acetolactate synthase I/II/III large subunit [EC:2.2.1.6] (K01652)
* acetolactate synthase I/III small subunit [EC:2.2.1.6] (K01653)
* acetolactate synthase II small subunit [EC:2.2.1.6] (K11258)
* 2-oxoisovalerate dehydrogenase E1 component [EC:1.2.4.4] (K11381)
* 2-oxoadipate dehydrogenase E1 component [EC:1.2.4.-] (K15791)
